iCstr1115FB23 (BioModels MODEL2304270002): Peptidoglycan biosynthesis
Organism: Corynebacterium striatum
6 reactions and 8 genes.

1. D-alanine-D-alanine ligase (reversible) (ALAALAr), EC 6.3.2.4
   2 D-Alanine + ATP <=> ADP + D-Alanyl-D-alanine + H+ + Phosphate  (default)
   Genes: I6I72_RS11675 [I6I72_11675] or I6I72_RS00925 [I6I72_00925]

2. UDP-N-acetylglucosamine 1-carboxyvinyltransferase (UAGCVT), EC 2.5.1.7
   Phosphoenolpyruvate + UDP-N-acetyl-D-glucosamine => Phosphate + UDP-N-acetyl-3-O-(1-carboxyvinyl)-D-glucosamine  (default)
   Genes: murA [I6I72_09730]

3. UDP-N-acetylenolpyruvoylglucosamine reductase (UAPGR), EC 1.3.1.98
   H+ + NADPH + UDP-N-acetyl-3-O-(1-carboxyvinyl)-D-glucosamine => NADP+ + UDP-N-acetylmuramate  (default)
   Genes: I6I72_RS01730 [I6I72_01730] or I6I72_RS05540 [I6I72_05540]

4. UDP-N-acetylmuramoyl-L-alanine synthetase (UAMAS), EC 6.3.2.8
   L-Alanine + ATP + UDP-N-acetylmuramate => ADP + H+ + Phosphate + UDP-N-acetylmuramoyl-L-alanine  (default)
   Genes: murC [I6I72_11670]

5. UDP-N-acetylmuramoyl-L-alanyl-D-glutamate synthetase (UAMAGS), EC 6.3.2.9
   ATP + D-Glutamate + UDP-N-acetylmuramoyl-L-alanine => ADP + H+ + Phosphate + UDP-N-acetylmuramoyl-L-alanyl-D-glutamate  (default)
   Genes: murD [I6I72_11655]

6. UDP-N-acetylglucosamine-N-acetylmuramyl-(pentapeptide)pyrophosphoryl-undecaprenol N-acetylglucosamine transferase (UAGPT3), EC 2.4.1.227
   UDP-N-acetyl-D-glucosamine + Undecaprenyl-diphospho-N-acetylmuramoyl-L-alanyl-D-glutamyl-meso-2,6-diaminopimeloyl-D-alanyl-D-alanine => H+ + Undecaprenyl-diphospho-N-acetylmuramoyl-(N-acetylglucosamine)-L-ala-D-glu-meso-2,6-diaminopimeloyl-D-ala-D-ala + UDP  (default)
   Genes: murG [I6I72_11665]

Genes: I6I72_RS11675, I6I72_RS00925, murA, murG, murD, murC, I6I72_RS01730, I6I72_RS05540